Possible Homo sapiens genes, matched automatically to the figure's text: IGKV2D-19, CSE1L, CTNND1, BCAR1, TMX2-CTNND1, XS, BAG1, RARB, SAFB, RTN3, ERVK-8, ERVK-10, ERVK-9, ERVK-21, ERVK-18, ERVK-25, ERVK-24, ERVK-19

Caption: The V. cholerae QS circuit. HapR-dependent (A) and HapR-independent (B) pathways are controlled by Qrr sRNAs and Hfq. See Introduction for details. Squares, CAI-1; circles, AI-2.
Paper: Regulatory small RNAs circumvent the conventional quorum sensing pathway in pandemic Vibrio cholerae. Brian K. Hammer, et al. Proc Natl Acad Sci U S A. 2007 Jul 3;104(27):11145-11149. PMC1888797, F1
Pathway figure: Regulatory small RNAs circumvent the conventional quorum sensing pathway in pandemic Vibrio cholerae
